Organism: Homo sapiens
Assembly: Heterotetramer

Components:
- IGHG4 (Immunoglobulin heavy constant gamma 4, UniProt P01861), 2 copies
- IGLC6 (Immunoglobulin lambda constant 6, UniProt P0CF74), 2 copies

Reactome: R-HSA-182629
Evidence: biological system reconstruction evidence based on inference from background scientific knowledge used in manual assertion (ECO:0005547)
References: PMID 20176268

Complex: IgG4 - Ig lambda 6 immunoglobulin complex, constant regions
Complex Portal accession: CPX-6953
Also called: IgG antibody complex

Membrane-bound or secreted glycoprotein produced by B lymphocytes. In the recognition phase of humoral immunity, the membrane-bound immunoglobulins serve as receptors which, upon binding of a specific antigen, trigger the clonal expansion and differentiation of B lymphocytes into immunoglobulin-secreting plasma cells. Secreted immunoglobulins (also known as antibodies) mediate the effector phase of humoral immunity, which results in the elimination of bound antigens. IgG occurs predominantly in secreted form and is responsible for longlasting humoral immunity.

Properties: Immunoglobulins consist of two heavy (H) and two light (L) chain subunits. All subunits both contain extracellular constant and variable domains; the variable domains are omitted from this entry as they are unique to each B cell. The antigen binding site is formed by three regions of sequence variability (the complementarity determining regions, or CDRs) of one heavy chain pairing with the three CDRs of its associated light chain. The variable domains are assembled by a process called V-(D)-J rearrangement and can then be subjected to somatic hypermutations which, after exposure to antigen and selection, allow affinity maturation for a particular antigen. Thus, each immunoglobulin has two antigen binding sites with remarkable affinity for a specific antigen.

Gene Ontology: plasma membrane (GO:0005886); adaptive immune response (GO:0002250); antigen binding (GO:0003823); immunoglobulin receptor binding (GO:0034987); IgG immunoglobulin complex (GO:0071735); B cell receptor signaling pathway (GO:0050853); extracellular space (GO:0005615)